Decrease, cholesterol synthesis leads to orofacial clefting
Adverse outcome pathway 502, AOP-Wiki. Short name: Decrease, cholesterol synthesis leads to OFC
OECD status: Under Development

Events in order:
1. Key event: Decrease, facial prominence outgrowth [tissue level]
2. Key event: Decrease, Cell proliferation [cellular level]
3. Key event: Decrease, Sonic Hedgehog second messenger production [cellular level]
4. Key event: Apoptosis [cellular level]
5. Key event: Decrease, GLI1/2 target gene expression [cellular level]
6. Key event: Decrease, GLI1/2 translocation to nucleus [molecular level]
7. Adverse outcome: Increase, Orofacial clefting [individual level]

Regulatory relevance (Increase, Orofacial clefting):
OFC is one of the most common birth defects occurring in approximately 1 in 700 live births. The etiology of OFC is poorly understood and is believed to be a combination of genetic and environmental factors. Understanding the genetic and environmental factors that can lead to OFC is the first step in preventing this birth defect.

Known modulating factors:
Modulating Factor (MF) | Influence or Outcome | KER(s) involved
| |